a flavonol 7-O-beta-D-glucoside (cpd39914) in ModelSEED biochemistry

formula C21H12O9R7, charge -1; SMILES *c1cc(-c2oc3c(*)c(O[C@@H]4O[C@H](CO)[C@@H](O)[C@H](O)[C@H]4O)c(*)c(*)c3c(=O)c2[O-])c(*)c(*)c1*

ChEBI 52144

Formed in:
- UDP-glucose + a 7-O-hydroxy-flavonol <=> UDP + a flavonol 7-O-beta-D-glucoside (rxn49529)
Consumed in:
- Malonyl-CoA + a flavonol 7-O-beta-D-glucoside <=> CoA + a flavonol 7-O-(6-O-malonyl-beta-D-glucoside) (rxn54552)